MNXR104858: Thiazole phosphate synthesis

Reaction: 4-hydroxybenzyl alcohol (MNXM107505) + L-alanine (MNXM1105732) + diphosphate (MNXM11) + CO2 (MNXM13) + H(+) (MNXM1) + AMP (MNXM728294) + 4-methyl-5-(2-phosphooxyethyl)-thiazole (MNXM960) + H2O (WATER) = ATP (MNXM3) + 1-deoxy-D-xylulose 5-phosphate (MNXM622) + L-cysteine (MNXM738068) + L-tyrosine (MNXM76)
Mass and charge balanced.

The same reaction in each source database:
- BiGG THZPSN (Thiazole phosphate synthesis): 4-Methyl-5-(2-phosphoethyl)-thiazole + L-Alanine + AMP C10H12N5O7P + CO2 CO2 + H+ + H2O H2O + Diphosphate + 4-Hydroxy-benzyl alcohol = ATP C10H12N5O13P3 + L-Cysteine + 1-deoxy-D-xylulose 5-phosphate + L-Tyrosine
- BiGG THZPSN_1 (Thiazole phosphate synthesis): 4-Methyl-5-(2-phosphoethyl)-thiazole + L-Alanine + AMP C10H12N5O7P + CO2 CO2 + H2O H2O + Diphosphate + 4-Hydroxy-benzyl alcohol = ATP C10H12N5O13P3 + L-Cysteine + 1-deoxy-D-xylulose 5-phosphate + L-Tyrosine
- ModelSEED rxn09310 (thiazole phosphate synthesis; THZPSN): ATP + L-Tyrosine + L-Cysteine + 1-deoxy-D-xylulose5-phosphate = H2O + CO2 + PPi + AMP + L-Alanine + 2 H+ + 4-Methyl-5--2-phosphoethyl-thiazole + 4-Hydroxy-benzylalcohol
- VMH THZPSN: ATP + L-tyrosine + L-cysteine + 1-deoxy-D-xylulose 5-phosphate => h + Water + Carbon dioxide + L-alanine + Diphosphate + 4-Hydroxy-benzyl alcohol + AMP + 4-Methyl-5-(2-phosphoethyl)-thiazole
